Rlf (MGI:MGI:1924705)
GO-CAM causal activity model. Organism: Mus musculus.

Annotated activities:
- Rlf has DNA binding [PMID 25857663]
- Rlf acts causally upstream of or within regulation of transcription by RNA polymerase II [PMID 25857663]
- Rlf acts causally upstream of or within negative regulation of heterochromatin formation (occurs in liver) [PMID 25857663]